Meseclazone (USAN/INN)
KEGG drug D04941

## Properties
Formula: C11H10ClNO3
Exact mass: 239.0349
Mol weight: 239.655

## Efficacy
Anti-inflammatory

## Cross-references
CAS: 29053-27-8
PubChem: 47206690
ChEMBL: CHEMBL2104738
LigandBox: D04941
NIKKAJI: J21.658E
